Protein: PAK1 (p21 (RAC1) activated kinase 1)
Species: Homo sapiens
Database: PhosphoSitePlus regulatory sites
Protein type: EC 2.7.11.1; KINASE; Kinase, protein; Protein kinase, STE; Protein kinase, Ser/Thr (non-receptor)
UniProt: Q13153

Modified sites with a known effect (16):
- K11 ubiquitylation: NGLDIQDkPPAPPMR | function: protein degradation | PMID 27302166
- S21 phosphorylation: APPMRNTsTMIGAGS | function: intracellular localization | process: cytoskeletal reorganization | note: No effect on VASP binding.  S21A Pak1 mutation effects localization of Pak1 and cell polarization. | PMID 16490784
- K29 ubiquitylation: TMIGAGSkDAGTLNH | function: protein degradation | PMID 27302166
- K39 ubiquitylation: GTLNHGSkPLPPNPE | function: protein degradation | PMID 27302166
- T109 phosphorylation: QWARLLQtSNITKSE | domain PBD | function: enzymatic activity, inhibited | note: in vitro | PMID 20400510
- S144 phosphorylation: SNSQKYMsFTDKSAE | function: intracellular localization; enzymatic activity, induced | process: carcinogenesis, induced; cell growth, induced; cell adhesion, induced; apoptosis, inhibited; cytoskeletal reorganization; signaling pathway regulation | note: induces the MAPK pathway; Inhibitors decreased the tumor growth by inhibiting the phosphorylation; PAK activation induces PAK translocation, increased membrane permeability and MRLC1 phosphorylation. | PMID 15333633; 21177766; 31660987; 36319849; 38150364
- K148 ubiquitylation: KYMSFTDkSAEDYNS | function: protein degradation | PMID 27302166
- Y153 phosphorylation: TDKSAEDyNSSNALN | function: protein stabilization; molecular association, regulation; intracellular localization; enzymatic activity, induced | process: carcinogenesis, induced; apoptosis, altered; cell motility, induced; transcription, induced; signaling pathway regulation; cell growth, induced; cell motility, altered; cytoskeletal reorganization | protein binding: GIT1 (induced); ARHGEF7 (induced); Snail1 (induced) | note: PAK1 phosphorylation stimulates PRL-induced tumor metastasis | PMID 17726028; 21566085; 21719533; 23340249; 25125660; 25466889; 26944939; 27003261; 27542844
- S174 phosphorylation: TPAVPPVsEDEDDDD | function: molecular association, regulation; enzymatic activity, induced | process: cell cycle regulation | protein binding: DYNLL2 (induced) | note: important for mitotic progression | PMID 19520772; 38150364
- S199 phosphorylation: PRPEHTKsVYTRSVI | function: intracellular localization; protein conformation; enzymatic activity, induced | process: cell motility, altered; cell adhesion, altered | note: recruitment to the plasma membrane | PMID 19574218
- Y201 phosphorylation: PEHTKSVyTRSVIEP | function: protein stabilization; molecular association, regulation; intracellular localization; enzymatic activity, induced | process: carcinogenesis, induced; apoptosis, altered; cell motility, induced; transcription, induced; signaling pathway regulation; cell growth, induced; cell motility, altered; cytoskeletal reorganization | protein binding: GIT1 (induced); ARHGEF7 (induced); Snail1 (induced) | note: PAK1 phosphorylation stimulates PRL-induced tumor metastasis | PMID 17726028; 21566085; 21719533; 23340249; 25125660; 25466889; 26944939; 27003261; 27542844
- S204 phosphorylation: TKSVYTRsVIEPLPV | function: molecular association, regulation; intracellular localization; protein conformation; phosphorylation; enzymatic activity, induced | process: carcinogenesis, induced; cell motility, induced; cell growth, induced; cell motility, altered; cell adhesion, altered; signaling pathway regulation | protein binding: PXN (disrupted) | note: phosphorylation of NFkB (activation); Inhibitors decreased the tumor growth by inhibiting the phosphorylation; recruitment to the plasma membrane | PMID 19574218; 30664689; 31660987
- T212 phosphorylation: VIEPLPVtPTRDVAT | function: enzymatic activity, induced | process: carcinogenesis, induced; cell growth, induced | note: Inhibitors decreased the tumor growth by inhibiting the phosphorylation | PMID 31660987; 38150364
- S223 phosphorylation: DVATSPIsPTENNTT | function: activity, induced; intracellular localization; enzymatic activity, induced | process: carcinogenesis, induced; cell motility, induced | note: membrane localization; malignant transformation prostate | PMID 23885116; 26160174; 38150364
- Y285 phosphorylation: QGASGTVyTAMDVAT | domain Pkinase | function: protein stabilization; molecular association, regulation; intracellular localization; enzymatic activity, induced | process: carcinogenesis, induced; apoptosis, altered; cell motility, induced; transcription, induced; signaling pathway regulation; cell growth, induced; cell motility, altered; cytoskeletal reorganization | protein binding: GIT1 (induced); PXN (induced); ARHGEF7 (induced); Snail1 (induced) | note: PAK1 phosphorylation stimulates PRL-induced tumor metastasis | PMID 17726028; 21566085; 21719533; 23340249; 25125660; 25466889; 26944939; 27003261; 27542844
- T423 phosphorylation: PEQSKRStMVGTPYW | domain Pkinase | function: activity, induced; molecular association, regulation; enzymatic activity, inhibited; protein conformation; phosphorylation; enzymatic activity, induced | process: carcinogenesis, induced; cell growth, induced; cell motility, induced; apoptosis, induced; cell adhesion, induced; cytoskeletal reorganization; signaling pathway regulation | protein binding: CDC42 iso1 (induced); PAK1 (induced) | PMID 10551809; 15893667; 17254971; 19574218; 25174975; 25466889; 27003261; 28842430; 29058761; 31660987; 33657382; 34799729; 36198272
